Pathway: trans-cinnamate biosynthesis
Organism: Malus domestica (Apple) (Pyrus malus)

Class: Phenylpropanoid metabolism

Sub-pathway: trans-cinnamate from L-phenylalanine
Step 1 of 1: Phenylalanine ammonia-lyase, gene PAL, UniProt P35512, EC 4.3.1.24
  L-phenylalanine = (E)-cinnamate + NH4(+) [RHEA:21384]
  Location: Cytoplasm
  Evidence for the pathway: curator inference
